Didanosine
unclassified Felidae, Comparative Toxicogenomics Database, MeSH D016049

Didanosine results in decreased expression of mRNA:
- BDNF, COX1 (PMID 17616550)
